Clec4b1: innate immunity interactions
Curated in InnateDB. Organism: Mus musculus.

Clec4b1 interacts with Cebpd (physical association; Clec4b1 dna). chromatin immunoprecipitation array, macrophage, bone marrow, PMID 19270711